MNXR187682: reaction in the MetaNetX namespace

Reaction: an electron-transfer quinol (MNXM162252) [side 1] + 2 an oxidized c-type cytochrome (MNXM230) [side 2] = 2 H(+) (MNXM1) [side 2] + an electron-transfer quinone (MNXM2824) [side 1] + 2 Cytochromes-C-Reduced (MNXM537) [side 2]
Mass and charge balanced. Transport between compartments.
Compounds:
- an electron-transfer quinol (MNXM162252; metacycM:ETR-Quinols), C6H2O2*4, charge 0, SMILES [*]C1=C([*])C(O)=C([*])C([*])=C1O
- an oxidized c-type cytochrome (MNXM230; metacycM:Cytochromes-C-Oxidized), C34H32FeN4O4S2*2, charge -1, SMILES [*]SC(C)C1=C(C)C2=CC3=C(C(C)S[*])C(C)=C4C=C5C(C)=C(CCC(=O)[O-])C6=[N+]5[Fe-]5(N7C(=CC1=[N+]25)C(C)=C(CCC(=O)[O-])C7=C6)N43
- H(+) (MNXM1; mnx:PROTON), H, charge 1, SMILES [H+]
- an electron-transfer quinone (MNXM2824; metacycM:ETR-Quinones), C6O2*4, charge 0, SMILES [*]C1=C([*])C(=O)C([*])=C([*])C1=O
- Cytochromes-C-Reduced (MNXM537; seedM:cpd26785), C34H32FeN4O4S2*2, charge -2, SMILES [*]SC(C)C1=C(C)C2=CC3=C(C(C)S[*])C(C)=C4C=C5C(C)=C(CCC(=O)[O-])C6=[N+]5[Fe-2]5(N2C1=CC1=C(C)C(CCC(=O)[O-])=C([CH+]6)N15)N43

The same reaction in each source database:
- ModelSEED rxn47873: 2 Cytochromes-C-Oxidized [outside] + ETR-Quinols [inside] = 2 H+ [inside] + 2 Cytochromes-C-Reduced [outside] + ETR-Quinones [inside]
